DLC1-DLGAP1-MYO5A complex
Homo sapiens, CORUM

Synonyms: GKAP-DLC-myosin-V complex
Purification: pull down
Reference: PMID 10844022

Subunits (3):
- DLC1 (DLC1 Rho GTPase activating protein): Rho GTPase-activating protein 7
- DLGAP1 (DLG associated protein 1): Disks large-associated protein 1
- MYO5A (myosin VA): Unconventional myosin-Va
